Slit2/Robo1 signaling promotes intestinal tumorigenesis through Src-mediated activation of the Wnt/Beta-catenin pathway
Slit2/Robo1 signaling promotes intestinal tumorigenesis through Src-mediated activation of the Wnt/β-catenin pathway. Qian-Qian Zhang, et al. Oncotarget. 2015 Feb;6(5):3123-3135. PMC4413642, F6

. A schematic illustration of how activation of Slit2/Robo1 signaling might promote early initiation of intestinal tumorigenesis.

Possible Homo sapiens genes, matched automatically to the figure's text: SLIT2, CDH1, ROBO1, CTNNB1, SRC, CCND1
Possible Mus musculus genes, matched automatically to the figure's text: Slit2, Cdh1, Robo1, Ctnnb1, Src, Ccnd1
